Kinetic measurements of one enzymatic reaction
Zea mays: anthranilate O-methyltransferase (EC 2.1.1.277), AAMT1 (D9J0Z7). Source: Herbivore-induced SABATH methyltransferases of maize that methylate anthranilic acid using s-adenosyl-L-methionine (PMID 20519632).
  - forward direction; tissue leaf; recombinant; pH 7.5, 25 °C; Km(Benzoate) 2.025e-06 M, kcat 0.04 s^-1, kcat/Km(Benzoate) 20 M^-1 s^-1, concentration(S-Adenosyl-L-methionine) 0.001 M

Reaction: S-Adenosyl-L-methionine + Benzoate <-> S-Adenosyl-L-homocysteine + Methylbenzoate (SABIO-RK)
MetaNetX Reaction: MNXR172024